MNXR99982: Beta-1,4 N-acetylgalactosaminyltransferase

Reaction: UDP-N-acetyl-alpha-D-galactosamine + GT3 (homo sapiens) = UDP + GT2 (homo sapiens)
Not balanced or not checked.
Compounds:
- UDP-N-acetyl-alpha-D-galactosamine (MNXM1100890; chebi:67138), C17H25N3O17P2, charge -2, SMILES CC(=O)N[C@H]1[C@@H](OP(=O)([O-])OP(=O)([O-])OC[C@H]2O[C@@H](N3C=CC(=O)NC3=O)[C@H](O)[C@@H]2O)O[C@H](CO)[C@H](O)[C@@H]1O
- GT3 (homo sapiens) (MNXM7406; biggM:gt3_hs), C64H104N4O37*, charge -3, SMILES [*]C(=O)N[C@@H](CO[C@@H]1O[C@H](CO)[C@@H](O[C@@H]2O[C@H](CO)[C@H](O)[C@H](O[C@]3(C(=O)[O-])C[C@H](O)[C@@H](NC(C)=O)C([C@H](O)[C@@H](CO)O[C@]4(C(=O)[O-])C[C@H](O)[C@@H](NC(C)=O)C([C@H](O)[C@@H](CO)O[C@]5(C(=O)[O-])C[C@H](O)[C@@H](NC(C)=O)C([C@H](O)[C@H](O)CO)O5)O4)O3)[C@H]2O)[C@H](O)[C@H]1O)[C@H](O)/C=C/CCCCCCCCCCCCC
- UDP (MNXM1102128; chebi:58223), C9H11N2O12P2, charge -3, SMILES O=C1C=CN([C@@H]2O[C@H](COP(=O)([O-])OP(=O)([O-])[O-])[C@@H](O)[C@H]2O)C(=O)N1
- GT2 (homo sapiens) (MNXM11731; biggM:gt2_hs), C72H117N5O42*, charge -3, SMILES [*]C(=O)N[C@@H](CO[C@@H]1O[C@H](CO)[C@@H](O[C@@H]2O[C@H](CO)[C@H](O[C@@H]3O[C@H](CO)[C@H](O)[C@H](O)[C@H]3NC(C)=O)[C@H](O[C@]3(C(=O)[O-])C[C@H](O)[C@@H](NC(C)=O)C([C@H](O)[C@@H](CO)O[C@]4(C(=O)[O-])C[C@H](O)[C@@H](NC(C)=O)C([C@H](O)[C@@H](CO)O[C@]5(C(=O)[O-])C[C@H](O)[C@@H](NC(C)=O)C([C@H](O)[C@H](O)CO)O5)O4)O3)[C@H]2O)[C@H](O)[C@H]1O)[C@H](O)/C=C/CCCCCCCCCCCCC

The same reaction in each source database:
- BiGG GALGT4 (Beta-1,4 N-acetylgalactosaminyltransferase): H+ + GT2 (homo sapiens) + UDP C9H11N2O12P2 = GT3 (homo sapiens) + UDP-N-acetyl-D-galactosamine
